CASP5 (caspase 5, apoptosis-related cysteine peptidase)
Signalling relations curated in SPIKE. Organism: Homo sapiens.

Member of: Inflammasome (complex); caspases, inflammatory (family)
Upstream: NLRP1 activates (+) CASP5 by physical interaction [Martinon 2002, PMID 12191486]
Upstream: Inflammasome activates (+) CASP5 by physical interaction [Martinon 2002, PMID 12191486]
Downstream: CASP5 activates (+) IL18 [Hotchkiss 2006, PMID 17039247]
Downstream: CASP5 activates (+) IL1B [Hotchkiss 2006, PMID 17039247]